Partitioning defective 6 homolog gamma (gene PARD6G, UniProt Q9BYG4, HMDBP08502, locus 18q23); also called PAR-6 gamma, PAR6D

Organism: Homo sapiens
Location: Cell membrane; Cytoplasm; Cell junction; tight junction
General function: Involved in protein binding
Specific function: Adapter protein involved in asymmetrical cell division and cell polarization processes. May play a role in the formation of epithelial tight junctions. The PARD6-PARD3 complex links GTP- bound Rho small GTPases to atypical protein kinase C proteins
Domains: PDZ (PF00595), PB1 (PF00564)

Associated metabolites:
Guanosine triphosphate

Gene Ontology:
Function: protein binding; binding

References:
PMID 15489334, PMID 11260256, PMID 10934474